# Iscotrizinol (USAN)
KEGG drug D09714

## Properties
  Formula: C44H59N7O5
  Exact mass: 765.4578
  Mol weight: 765.9832

## Efficacy
  Ultraviolet screen

## Cross-references
  CAS: 154702-15-5
  PubChem: 124490454
  ChEMBL: CHEMBL2103813
  LigandBox: D09714
